# IGLV2-14
Organism: Homo sapiens

Complexes listed under this subunit:
IGLV2-14 x2 [PDB; PDB:5c6w]
IGHV1-69D x2, CXCL13 x2, IGLV2-14 x2 [PDB; PDB:5cbe, PDB:5cba]